# 2,5-Dichloro-cis,cis-muconate
KEGG compound C07095

## Properties
  Formula: C6H4Cl2O4
  Exact mass: 209.9487
  Mol weight: 211.00

## Reactions
  trans-2-Chloro-4-carboxymethylenebut-2-en-1,4-olide + Hydrochloric acid <=> 2,5-Dichloro-cis,cis-muconate (R05392, EC 5.5.1.7)
  3,6-Dichlorocatechol + Oxygen <=> 2,5-Dichloro-cis,cis-muconate (R05409, EC 1.13.11.-)

## Pathways
  Chlorocyclohexane and chlorobenzene degradation (map00361)
  Metabolic pathways (map01100)
  Microbial metabolism in diverse environments (map01120)

## Cross-references
  PubChem: 9306
  ChEBI: 28558
  J-GLOBAL: J2.376.689B
